Reaction: Acetyl-CoA + Acrylate <-> Acetate + Acryloyl-CoA (SABIO-RK)

Acidaminococcus fermentans: glutaconate CoA-transferase (EC 2.8.3.12), gctA (Q59111), gctB (Q59112), gctA (Q59111). Source: Glutaconate CoA-transferase from Acidaminococcus fermentans (PMID 6945182).
  Acetyl-CoA + Acrylate => Acryloyl-CoA + Acetate; pH 7, 25 °C; Km(Acrylate) 0.01 M, concentration(Acetyl-CoA) 0.0001 M